Ligand: mab-20
Organism: Caenorhabditis elegans
Protein name: Semaphorin-2A

Receptors in cell-cell communication lists:
1. lad-2: listed by Armingol 2022; Cell migration; secreted; Semaphorin (axon guidance) to CAMs (co-receptor); literature supported
2. plx-2 (Plexin-2): listed by Armingol 2022; Cell migration; membrane-bound; Semaphorin (axon guidance) to Plexin (semaphorin receptor); literature supported
3. sax-3 (Protein sax-3): listed by Armingol 2022; Cell migration; membrane-bound; Semaphorin to ROBO; literature supported
4. vab-1 (Ephrin receptor 1): listed by Armingol 2022; Cell migration; membrane-bound; Semaphorin (axon guidance) to EphR; putative based on literature